MNXR111719: R08141

Reaction: NADH (MNXM10) + H(+) (MNXM1) + 3-dehydroecdysone (MNXM2610) = ecdysone (MNXM727021) + NAD(+) (MNXM8)
Mass and charge balanced.
Compounds:
- NADH (MNXM10; chebi:57945), C21H27N7O14P2, charge -2, SMILES NC(=O)C1=CN([C@@H]2O[C@H](COP(=O)([O-])OP(=O)([O-])OC[C@H]3O[C@@H](N4C=NC5=C4N=CN=C5N)[C@H](O)[C@@H]3O)[C@@H](O)[C@H]2O)C=CC1
- H(+) (MNXM1; mnx:PROTON), H, charge 1, SMILES [H+]
- 3-dehydroecdysone (MNXM2610; chebi:17058), C27H42O6, charge 0, SMILES C[C@H]([C@H](O)CCC(C)(C)O)[C@H]1CC[C@@]2(O)C3=CC(=O)[C@@H]4CC(=O)[C@@H](O)C[C@]4(C)[C@H]3CC[C@]12C
- ecdysone (MNXM727021; chebi:16688), C27H44O6, charge 0, SMILES C[C@H]([C@H](O)CCC(C)(C)O)[C@H]1CC[C@@]2(O)C3=CC(=O)[C@@H]4C[C@@H](O)[C@@H](O)C[C@]4(C)[C@H]3CC[C@]12C
- NAD(+) (MNXM8; chebi:57540), C21H26N7O14P2, charge -1, SMILES NC(=O)C1=CC=C[N+]([C@@H]2O[C@H](COP(=O)([O-])OP(=O)([O-])OC[C@H]3O[C@@H](N4C=NC5=C4N=CN=C5N)[C@H](O)[C@@H]3O)[C@@H](O)[C@H]2O)=C1
EC numbers: 1.1.1; 1.1.1.-; 1.1.1.50 (3alpha-hydroxysteroid 3-dehydrogenase (Si-specific))

The same reaction in each source database:
- KEGG R08141: 3-Dehydroecdysone + NADH + H+ <=> Ecdysone + NAD+
- MetaCyc RXN-14683: 3-dehydroecdysone + NADH + H+ => ecdysone + NAD+
- SABIO-RK 15074: NADH + H+ + 3-Dehydroecdysone = NAD+ + Ecdysone
- ModelSEED rxn11527 (R08141): NADH + H+ + 3-Dehydroecdysone = NAD + Ecdysone
